OptFlux repository model iMH805_775: Glycerolipid Metabolism
Organism: Saccharomyces cerevisiae
13 reactions.

1. alcohol dehydrogenase (glycerol, NADP), EC 1.1.1.21
   D-Glyceraldehyde + H+ + NADPH <=> Glycerol + NADP+  (cytoplasm)
   Evidence: PMID 12210903

2. glycerol-3-phosphatase
   Glycerol 3-phosphate + H2O <=> Glycerol + Phosphate  (cytoplasm)

3. Glycerol dehydrogenase (NADP-dependent)
   Glycerol + NADP+ <=> Dihydroxyacetone + H+ + NADPH  (cytoplasm)
   Evidence: PMID 11113971

4. dihydroxyacetone kinase, EC 2.7.1.29
   ATP + Dihydroxyacetone <=> ADP + Dihydroxyacetone phosphate + H+  (cytoplasm)

5. glycerol-3-phosphate dehydrogenase (NAD), EC 1.1.1.8
   Dihydroxyacetone phosphate + H+ + NADH <=> Glycerol 3-phosphate + NAD+  (cytoplasm)
   Evidence: PMID 8196651

6. glycerol kinase, EC 2.7.1.30
   ATP + Glycerol <=> ADP + Glycerol 3-phosphate + H+  (cytoplasm)

7. Glycerophosphodiester phosphodiesterase (Glycerophosphocholine), EC 3.1.4.46
   sn-Glycero-3-phosphocholine + H2O <=> Choline + Glycerol 3-phosphate + H+  (cytoplasm)
   Evidence: PMID 16141200

8. glycerol-3-phosphate dehydrogenase (NAD)
   Dihydroxyacetone phosphate + H+ + NADH <=> Glycerol 3-phosphate + NAD+  (cytoplasm)
   Evidence: PMID 8196651

9. glycerol-3-phosphatase
   Glycerol 3-phosphate + H2O <=> Glycerol + Phosphate  (cytoplasm)

10. alcohol dehydrogenase (glycerol, NADP)
   D-Glyceraldehyde + H+ + NADPH <=> Glycerol + NADP+  (cytoplasm)
   Evidence: PMID 12210903

11. dihydroxyacetone kinase, EC 2.7.1.29
   ATP + Dihydroxyacetone <=> ADP + Dihydroxyacetone phosphate + H+  (cytoplasm)

12. glycerol-3-phosphate dehydrogenase (NAD), mitochondrial, EC 1.1.1.8
   Dihydroxyacetone phosphate + H+ + NADH <=> Glycerol 3-phosphate + NAD+  (mitochondrion)

13. glycerol-3-phosphate dehydrogenase (FAD), mitochondrial, EC 1.1.99.5
   FAD + Glycerol 3-phosphate <=> Dihydroxyacetone phosphate + FADH2  (mitochondrion)